Exploring the Pharmacological Mechanism of Radix Salvia Miltiorrhizae in the Treatment of Radiation Pneumonia by Using Network Pharmacology
Exploring the Pharmacological Mechanism of Radix Salvia Miltiorrhizae in the Treatment of Radiation Pneumonia by Using Network Pharmacology. Peng Li, et al. Front Oncol. 2021;11:684315. PMC8358777, F7

KEGG signaling pathway. (A) PI3K-AKT signaling pathway, (B) HIF-1 signaling pathway, (C) TNF signaling pathway.

Possible Homo sapiens genes, matched automatically to the figure's text: GAL, CD19, MAK, TH, FADD, BAD, RXRA, RBL2, APP, ME1
